# ypdB regulon

Organism: Escherichia coli K-12 MG1655
Source: CoryneRegNet 7

Activated targets (1):
- yhjX (b3547), putative transporter YhjX: site ATGAAATGCC, experimental (RegulonDB)

Regulator gene: b2381, DNA-binding transcriptional activator PyrR
